Organism: Homo sapiens

Regulation collected from pathway and interaction resources:
TP73 (Tumor protein p73) regulates transcription of [this gene product] [HTRIdb; PMID 21245298]

Intercellular roles and location: intracellular

Target: ACSF3
Identifier: Q4G176
Protein name: Malonate--CoA ligase ACSF3, mitochondrial